N4BP1: innate immunity interactions
Curated in InnateDB. Organism: Homo sapiens.

- Complex of 12 interactors (physical association). anti tag coimmunoprecipitation, epithelial cell, embryonic kidney cell line, PMID 21903422
- N4BP1 interacts with ITCH (physical association). anti tag coimmunoprecipitation, epithelial cell, colorectal cancer cell line, PMID 17592138; pull down, PMID 17592138; affinity chromatography technology, PMID 17592138
- N4BP1 physically interacts with UBC (physical interaction). protein array, PMID 19285159; pull down, PMID 19285159
- UBC interacts with N4BP1 (physical association). pull down, epithelial cell, embryonic kidney cell line, PMID 19285159; affinity chromatography technology, PMID 20233849; affinity chromatography technology, PMID 19285159; affinity chromatography technology, PMID 21890473; affinity chromatography technology, PMID 22505724; affinity chromatography technology, PMID 21139048; affinity chromatography technology, PMID 21906983; affinity chromatography technology, PMID 23000965; affinity chromatography technology, PMID 25147182